Pathway figure: Mercury-sulfhydryl-dependent effects on apoptosis regulation
Paper: Sulfhydryl groups as targets of mercury toxicity. Olga P. Ajsuvakova, et al. Coord Chem Rev. ;417:213343. PMC7470069, F5
Candidate Homo sapiens genes, from OCR of the figure and alias matching: KEAP1, PTEN, AR, BCL2

Caption: Mercury-sulfhydryl-dependent effects on apoptosis regulation. Mercury exposure may induce both anti- (low dose) and pro-apoptotic (high-dose) signaling. Covalent modification of Keap1 through Hg binding to Cys151 (MeHg) or Cys319 (MeHg-SG) results in Nrf2 activation and subsequent downstream signaling leading to up-regulation of antioxidant enzymes and anti-apoptotic signals. Akt/CREB pathway may be involved both in the anti- and pro-apoptotic effects of Hg. PTEN S-mercuration results in Akt activation and subsequent Bcl2 up-regulation. In contrast, increasing Hg levels bind Cys286 residue in CREB, thus disrupting Akt/CREB/Bcl-2 signaling and induction of proapoptotic signaling. NF-κB may also partially mediate the effects of Hg on apoptosis through S-mercuration of p50 (p50-Cys62-S-HgCH3) and alteration of its antiapoptotic effects. Finally, inhibition of mitochondrial Mn-SOD through Cys196-S-HgCH3 binding may result in mitochondrial oxidative stress and dysfunction, causing increased cytochrome c (CytC) leakage and caspase-mediated apoptosis.
